cbl mediated ligand-induced downregulation of egf receptors pathway

Organism: Homo sapiens
Source: BioCarta (as imported by the Pathway Interaction Database) cblpathway

Outcomes:
- protein ubiquitination: positive regulators: SH3BP1 (SH3KBP1)
- protein ubiquitination: positive regulators: END
- protein ubiquitination: positive regulators: CBL {active}
- protein ubiquitination: positive regulators: GRB2
- degradation: inhibited by: chloroquine
- degradation: inhibited by: leupeptin

Steps (the source gives no order; links and order are inferred where one step's product is used by another), forming a cycle whose starting point here is arbitrary:

(1) Transport
ERBB1 (EGFR) [cytoplasm] → ERBB1 (EGFR)
Next: step 2

(2) Complex assembly
EGF [extracellular region] + ERBB1 (EGFR) → EGF/EGF-R
Where:
  EGF/EGF-R = complex of EGF, ERBB1 (EGFR)
Next: step 3

(3)
EGF/EGF-R → EGF/EGF R [cytoplasm]
Enzyme or catalyst: PKC
Where:
  EGF/EGF R = complex of EGF, ERBB1 (EGFR)
  PKC = any of PKC-alpha (PRKCA), PKC-beta (PRKCB)
Next: step 4

(4) Complex assembly
EGF/EGF R → ERBB1 (EGFR) + EGF
Compartment: cytoplasm
Next: step 1

(5) Complex assembly
EGF R/SRC + EGF [extracellular region] → EGF R/SRC/EGF
Where:
  EGF R/SRC = complex of SRC, ERBB1 (EGFR)
  EGF R/SRC/EGF = complex of SRC, ERBB1 (EGFR), EGF
Next: step 6

(6)
CBL → CBL {active}
Enzyme or catalyst: EGF R/SRC/EGF
Next: protein ubiquitination

(7)
EGF/EGF R/ubiquitin → EGF/EGF R/ubiquitin (cytoplasm) [cytoplasm]
Where:
  EGF/EGF R/ubiquitin = complex of ERBB1 (EGFR), ubiquitin, EGF
  EGF/EGF R/ubiquitin (cytoplasm) = complex of ubiquitin, EGF, ERBB1 (EGFR)

Genes (8): CBL, EGF, EGFR, GRB2, PRKCA, PRKCB, SH3KBP1, SRC